Adenosylcobalamin biosynthesis in Rhodococcus jostii (strain RHA1)

Class: Cofactor biosynthesis

Member: Cobyric acid synthase, gene cobQ (RHA1_ro06605), UniProt Q0S258
  Function: Catalyzes amidations at positions B, D, E, and G on adenosylcobyrinic A,C-diamide. NH(2) groups are provided by glutamine, and one molecule of ATP is hydrogenolyzed for each amidation.
  Evidence for the pathway: by sequence model
